Ortholog: large subunit ribosomal protein L54
KEGG ortholog K17435
Symbol: MRPL54

Pathways:
  Ribosome (map03010)

Functional classification:
  KEGG Orthology (KO) > Brite Hierarchies > Protein families: genetic information processing > Ribosome
  Ribosome > Ribosomal proteins > Mitochondria/ Chloroplast > Large subunit
  Ribosomal proteins [br01610.html] > Ribosomal proteins in prokaryotes and eukaryotes

Genes in model organisms:
  Homo sapiens (human): MRPL54
  Mus musculus (house mouse): Mrpl54
  Drosophila melanogaster (fruit fly): mRpL54
  Caenorhabditis elegans (nematode): mrpl-54
  Saccharomyces cerevisiae (budding yeast): MRPL37
  Arabidopsis thaliana (thale cress): AT3G01740, AT5G14290
  Rattus norvegicus (rat): Mrpl54
  Danio rerio (zebrafish): mrpl54
  Oryza sativa japonica (Japanese rice): 4351876

Cross-references:
  GO: 0005762

References:
  Koc EC et al. The large subunit of the mammalian mitochondrial ribosome. Analysis of the complement of ribosomal proteins present. J Biol Chem 276:43958-69 (2001) doi:10.1074/jbc.M106510200
